EC 1.1.1.82: malate dehydrogenase (NADP+) (BRENDA) (part 3 of 4)
Reaction: (S)-malate + NADP+ = oxaloacetate + NADPH + H+

Source tissue:
- leaf; Hordeum vulgare, Spinacia oleracea, Pisum sativum, Zea mays, Sorghum sp., Sorghum bicolor, Glycine max, Oryza sativa, Arabidopsis thaliana [Johnson 1971, Scheibe 1990, Kagawa 1988, Jawali 1987, Scheibe 1986a, Jacquot 1986, Edwards 1985, Scheibe 1986b, Ferte 1984, Wolosiuk 1977, Scheibe 1985, Fickenscher 1983, Ferte 1982, Jacquot 1981, Hatch 1969, Scheibe 1993, Kampfenkel 1992, Issakidis 1992, Jacquot 1991, Braun 1996, Zhang 2007, Anderson 2008, Heyno 2014, Yokochi 2021]
- leaf (amount of transcript increases 2fold after transfer into low temperature (12°C) or high light (750 microE) in all species); Arabidopsis thaliana, Capsella bursa-pastoris, Cochlearia officinalis, Capsella rubella, Arabidopsis lyrata subsp. petraea, Lepidium densiflorum, Lepidium latifolium [Hameister 2007]
- leaf (bundle sheath); Flaveria brownii [Cheng 1988]
- leaf (guard cell protoplast); Vicia faba [Gotow 1985]
- leaf (mesophyll); Zea mays [Edwards 1985, Perrot-Rechenmann 1983]
- leaf (smaller mesophyll protoplast); Flaveria brownii [Cheng 1988]
- leaf (very low activity in larger mesophyll protoplast); Flaveria brownii [Cheng 1988]
- pod (wall); Cicer arietinum [Gupta 1990]

Post-translational modification:
- proteolytic modification (a small carboxy-terminal peptide of the native enzyme is accessible to proteolytic degradation followed by activation of the inactive oxidized enzyme. This peptide is involved in the regulation of activity, tetramer formation and thioredoxin binding); Pisum sativum [Fickenscher 1988]

Variants:
- no promoter elements are identified in 5' direction of the NADP-MDH gene, and the expression of NADP-MDH is not affected in knock-out plants carrying a DNA insert in the 5'region. It is concluded that in Brassicaceae the majority of regulatory elements are located within the coding region; Arabidopsis thaliana [Hameister 2007]
- no promoter elements are identified in 5' direction of the NADP-MDH gene. It is concluded that in Brassicaceae the majority of regulatory elements are located within the coding region; Capsella bursa-pastoris, Cochlearia officinalis, Capsella rubella, Arabidopsis lyrata subsp. petraea, Lepidium densiflorum, Lepidium latifolium [Hameister 2007]
- two Arabidopsis thaliana nadp-mdh T-DNA insertion mutants M44 and M81 are compared with the isogenic wild-type S44 segregated from the parent heterozygous plant of M44 initially identified by PCR genotyping; Arabidopsis thaliana [Heyno 2014]
- C207A (strictly thioredoxin-dependent, totally insensitive to diethyl dicarbonate); Sorghum sp. [Ruelland 1998]
- C207A/DETAEV (very low spontaneous activity, high Km-value for oxaloacetate, fast activation kinetics in the presence of reduced thioredoxin, ability to be activated by dithiothreitol alone at a slow rate); Sorghum sp. [Ruelland 1998]
- C207A/E387Q (very low spontaneous activity, high Km-value for oxaloacetate, fast activation kinetics in the presence of reduced thioredoxin, ability to be activated by dithiothreitol alone at a slow rate); Sorghum sp. [Ruelland 1998]
- C23A (minute activity under oxidizing conditions, up to 1300fold activation under reducing conditions); Pisum sativum [Riessland 1997]
- C23A/C28A (minute activity under oxidizing conditions, up to 1300fold activation under reducing conditions); Pisum sativum [Riessland 1997]
- C23A/C28A/C206A (only marginal activity in the oxidized state, does not exhibit full activity in the crude extract); Pisum sativum [Riessland 1997]
- C24S/C207A (oxidation-reduction midpoint potential is -310 mV at pH 7.0, compared to -330 mV for the wild-type enzyme); Sorghum sp. [Hirasawa 2000]
- C24S/C29S (oxidation-reduction midpoint potential is -280 mV at pH 7.0, compared to -330 mV for the wild-type enzyme); Sorghum sp. [Hirasawa 2000]
- C28A (minute activity under oxidizing conditions, up to 1300fold activation under reducing conditions); Pisum sativum [Riessland 1997]
- C29S (strictly thioredoxin-dependent, totally insensitive to diethyl dicarbonate); Sorghum sp. [Ruelland 1998]
- C29S/C207A (no spontaneous activity, activated much faster than the wild-type protein, strictly dependent on reduced thioredoxin for activation); Sorghum sp. [Ruelland 1998]
- C29S/C207A/DELTAEV (high spontaneous activity, activated by reduced thioredoxin almost instantaneously and also by dithiothreitol alone, although at a much slower rate. The Km-values for both the oxidized and reduced enzyme show no significant differences in the apparent affinity for NADPH, whereas the Km for oxaloacetate is dramatically increased in the oxidized form); Sorghum sp. [Ruelland 1998]
- C29S/C207A/E387Q (high spontaneous activity, activated by reduced thioredoxin almost instantaneously and also by dithiothreitol alone, although at a much slower rate. The Km-values for both the oxidized and reduced enzyme show no significant differences in the apparent affinity for NADPH, whereas the Km for oxaloacetate is dramatically increased in the oxidized form); Sorghum sp. [Ruelland 1998]
- C29S/DELTAEV (very low spontaneous activity, high Km-value for oxaloacetate, fast activation kinetics in the presence of reduced thioredoxin, ability to be activated by dithiothreitol alone at a slow rate); Sorghum sp. [Ruelland 1998]
- C39S/E387Q (very low spontaneous activity, high Km-value for oxaloacetate, fast activation kinetics in the presence of reduced thioredoxin, ability to be activated by dithiothreitol alone at a slow rate); Sorghum sp. [Ruelland 1998]
- C64S (still requires activation by reduced thioredoxin, activation is almost instantaneous, whereas the native enzyme reaches full activity after 10-20 min of preincubation, the half-saturation concentration for reduced thioredoxin is decreased 2fold); Sorghum sp. [Issakidis 1992]
- C64S/C69S (still requires activation by reduced thioredoxin, activation is almost instantaneous, whereas the native enzyme reaches full activity after 10-20 min of preincubation, the half-saturation concentration for reduced thioredoxin is decreased 2fold); Sorghum sp. [Issakidis 1992]
- C69S (still requires activation by reduced thioredoxin, activation is almost instantaneous, whereas the native enzyme reaches full activity after 10-20 min of preincubation, the half-saturation concentration for reduced thioredoxin is decreased 2fold); Sorghum sp. [Issakidis 1992]
- D201A (only slightly active, 80fold increased Km for oxaloacetate, Km-value for NADPH is slightly decreased); Sorghum sp. [Lemaire 1996]
- D201N (only slightly active, 45fold increased Km for oxaloacetate, Km-value for NADPH is slightly decreased); Sorghum sp. [Lemaire 1996]
- DELTAEV (mutant with the two most C-terminal residues deleted, NADP+ does not inhibit activation, activation time course of thioredoxin-dependent activation of both mutant proteins is similar to that of the wild-type protein); Sorghum sp. [Ruelland 1998]
- DELTAN (mutant lacking the N-terminal 45 residues); Pisum sativum [Riessland 1997]
- DELTAN (truncation mutant corresponding to the deletion of the 5' end of the mdh cDNA open reading frame until the 73rd codon); Sorghum sp. [Issakidis 1992]
- E387Q (NADP+ does not inhibit activation, activation time course of thioredoxin-dependent activation of both mutant proteins is similar to that of the wild-type protein); Sorghum sp. [Ruelland 1998]
- G84D (10fold lower Km for NADH, Km for NADPH remains unchanged); Sorghum sp. [Schepens 2000]
- G84D/S851I/R87Q/S88A (changed cofactor specificity from NADPH to NADH, the activation of the NAD-specific thiol-regulated enzyme is inhibited by NAD+ but no longer by NADP+); Sorghum sp. [Schepens 2000]
- H229N (no activity); Sorghum sp. [Lemaire 1996]
- H229Q (no activity); Sorghum sp. [Lemaire 1996]
- S85I/R87Q/S88A (7fold increase in the Km-value for NADPH and 4fold decrease in Km-value for NADH); Sorghum sp. [Schepens 2000]

Subunits:
- enzyme can be interconverted between monomer, dimer and tetramer by varying pH and ionic strength; Pisum sativum [Edwards 1985]
- enzyme exists as monomer dimer and tetramer. At neutral pH, pH 7.0-8.6, the enzyme is tetrameric; Pisum sativum [Fickenscher 1983]
- homology-based 3D modelling of enzyme evidences close positioning of two new disulfide bridges in an accessible region of the protein surface; Chlamydomonas reinhardtii [Gomez 2002]
- oligomeric states of MDHs, overview; Bacillus subtilis, Methanothermobacter thermautotrophicus, Pseudomonas putida, Aeropyrum pernix [Takahashi-Iniguez 2016]
- structure qand sequence comaprsion, overall structure, overview; Aeropyrum pernix [Kawakami 2009]
- the N-terminal region is located at the surface of the protein. The integrity of the dimeric enzyme is maintained through an N-terminal sequence; Pisum sativum [Kampfenkel 1992]
- x * 33000, DELTAN, a truncation mutant corresponding to the deletion of the 5' end of the mdh cDNA open reading frame until the 73rd codon, SDS-PAGE; Sorghum sp. [Issakidis 1992]
- x * 40000, wild-type enzyme and mutant enzymes C64S, C69S, C64S/C69S, SDS-PAGE; Sorghum sp. [Issakidis 1992]
- x * 41000, SDS-PAGE; Zea mays [Kandoi 2018]
- x * 42207, calculation from nucleotide sequence; Sorghum bicolor [Cretin 1990]
- x * about 40000, SDS-PAGE; Arabidopsis thaliana [Yokochi 2021]
- dimer; Spinacia oleracea [Ferte 1986]
- dimer (2 * 28400, equilibrium sedimentation of the enzyme denatured by 6 M guanidinium chloride, pH 8, and 30 mM 2-mercaptoethanol); Spinacia oleracea [Ferte 1982]
- dimer (2 * 36000, mutant DELTAN, lacking the N-terminal 45 residues, SDS-PAGE); Pisum sativum [Riessland 1997]
- dimer (2 * 38000, SDS-PAGE); Pisum sativum [Kampfenkel 1992]
- dimer (2 * 38500, enzyme exists as monomer, dimer and tetramer, SDS-PAGE); Pisum sativum [Fickenscher 1983]
- dimer (2 * 39000, SDS-PAGE); Zea mays [Ferte 1986]
- dimer (2 * 40000-41000, recombinant enzyme, SDS-PAGE); Sorghum bicolor [Jacquot 1991]
- dimer (2 * 40306, enzyme from population Quebec, SDS-PAGE); Echinochloa crus-galli [Vairinhos 1990]
- dimer (2 * 41177, enzyme from population Mississippi, SDS-PAGE); Echinochloa crus-galli [Vairinhos 1990]
- dimer (2 * 42000, wild-type enzyme and mutant enzymes C23A, C28A, C23A/C28A, C23A/C28A/C206A, C23A/C28A/C364A, C23A/C28A/C376A, C23A/C28A/C206A/C364A, C23A/C28A/C206A/C376A and C23A/C28A/C364A/C376A, SDS-PAGE); Pisum sativum [Riessland 1997]
- dimer (2 * 43000, SDS-PAGE); Zea mays [Kagawa 1988]
- dimer (2 * 43000, unactivated dark enzyme form and activated light enzyme form, SDS-PAGE); Zea mays [Agostino 1992]
- monomer; Thermus thermophilus [Takahashi-Iniguez 2016]
- monomer (1 * 38500, enzyme exists as monomer, dimer and tetramer, SDS-PAGE); Pisum sativum [Fickenscher 1983]
- tetramer; Pisum sativum [Edwards 1985]
- tetramer (4 * 34000, recombinant enzyme, SDS-PAGE, 4 * 33489, sequence calculation); Aeropyrum pernix [Kawakami 2009]
- tetramer (4 * 38500, enzyme exists as monomer, dimer and tetramer, SDS-PAGE); Pisum sativum [Fickenscher 1983]
- tetramer (4 * 38900, native enzyme, SDS-PAGE); Pisum sativum [Fickenscher 1988]

Molecular weight:
- 110000 Da (recombinant enzyme, gel filtration); Aeropyrum pernix [Kawakami 2009]
- 110000-120000 Da (unactivated enzyme, gel filtration); Zea mays [Agostino 1992]
- 135000 Da (gel filtration); Cicer arietinum [Gupta 1990]
- 143000-150000 Da (activated enzyme, gel filtration); Zea mays [Agostino 1992]
- 150000 Da (gel filtration); Zea mays [Edwards 1985]
- 163000 Da (tetramer, gel filtration); Pisum sativum [Fickenscher 1983]
- 28400 Da (2 * 28400, equilibrium sedimentation of the enzyme denatured by 6 M guanidinium chloride, pH 8, and 30 mM 2-mercaptoethanol); Spinacia oleracea [Ferte 1982]
- 33000 Da (x * 33000, DELTAN, a truncation mutant corresponding to the deletion of the 5 end of the mdh cDNA open reading frame until the 73rd codon, SDS-PAGE); Sorghum sp. [Issakidis 1992]
- 33489 Da (4 * 34000, recombinant enzyme, SDS-PAGE, 4 * 33489, sequence calculation); Aeropyrum pernix [Kawakami 2009]
- 34000 Da (4 * 34000, recombinant enzyme, SDS-PAGE, 4 * 33489, sequence calculation); Aeropyrum pernix [Kawakami 2009]
- 36000 Da (2 * 36000, mutant DELTAN, lacking the N-terminal 45 residues, SDS-PAGE); Pisum sativum [Riessland 1997]
- 38000 Da (2 * 38000, SDS-PAGE); Pisum sativum [Kampfenkel 1992]
- 38500 Da (1 * 38500, enzyme exists as monomer, dimer and tetramer, SDS-PAGE); Pisum sativum [Fickenscher 1983]
- 38500 Da (2 * 38500, enzyme exists as monomer, dimer and tetramer, SDS-PAGE); Pisum sativum [Fickenscher 1983]
- 38500 Da (4 * 38500, enzyme exists as monomer, dimer and tetramer, SDS-PAGE); Pisum sativum [Fickenscher 1983]
- 38900 Da (4 * 38900, native enzyme, SDS-PAGE); Pisum sativum [Fickenscher 1988]
- 39000 Da (2 * 39000, SDS-PAGE); Zea mays [Ferte 1986]
- 40000 Da (monomer, gel filtration); Pisum sativum [Fickenscher 1983]
- 40000 Da (x * 40000, wild-type enzyme and mutant enzymes C64S, C69S, C64S/C69S, SDS-PAGE); Sorghum sp. [Issakidis 1992]
- 40306 Da (2 * 40306, enzyme from population Quebec, SDS-PAGE); Echinochloa crus-galli [Vairinhos 1990]
- 41177 Da (2 * 41177, enzyme from population Mississippi, SDS-PAGE); Echinochloa crus-galli [Vairinhos 1990]
- 42000 Da (2 * 42000, wild-type enzyme and mutant enzymes C23A, C28A, C23A/C28A, C23A/C28A/C206A, C23A/C28A/C364A, C23A/C28A/C376A, C23A/C28A/C206A/C364A, C23A/C28A/C206A/C376A and C23A/C28A/C364A/C376A, SDS-PAGE); Pisum sativum [Riessland 1997]
- 42207 Da (x * 42207, calculation from nucleotide sequence); Sorghum bicolor [Cretin 1990]
- 43000 Da (2 * 43000, SDS-PAGE); Zea mays [Kagawa 1988]
- 43000 Da (2 * 43000, unactivated dark enzyme form and activated light enzyme form, SDS-PAGE); Zea mays [Agostino 1992]
- 50000-60000 Da (unactivated enzyme, gel filtration); Zea mays [Jacquot 1981]
- 55000 Da (equilibrium sedimentation); Spinacia oleracea [Ferte 1986]
- 55680 Da (equilibrium sedimentation); Spinacia oleracea [Ferte 1982]
- 56000 Da (gel filtration); Spinacia oleracea [Ferte 1982]
- 57000 Da (equilibrium sedimentation); Spinacia oleracea [Ferte 1984]
- 61000 Da (equilibrium sedimentation); Zea mays [Ferte 1986]
- 72000 Da (gel filtration); Pisum sativum [Kampfenkel 1992]
- 81000 Da (gel filtration); Zea mays [Ferte 1986]
- 83500 Da (enzyme from population Quebec, non-denaturing PAGE); Echinochloa crus-galli [Vairinhos 1990]
- 85450 Da (isoenzyme 1 and 2 from Mississippi population, non-denaturing PAGE); Echinochloa crus-galli [Vairinhos 1990]
- 86700 Da (isoenzyme 3 from Mississippi population, non-denaturing PAGE); Echinochloa crus-galli [Vairinhos 1990]
- 87000 Da (dimer, gel filtration); Pisum sativum [Fickenscher 1983]
- 88000 Da (gradient pore-PAGE); Zea mays [Kagawa 1988]
- 91000 Da (gel filtration); Zea mays [Kagawa 1988]
- 98000 Da (gel filtration); Zea mays [Ferte 1986]

pH optimum:
- 11; Aeropyrum pernix [Kawakami 2009]
- 6-7; Cicer arietinum [Gupta 1990]
- 6.3; Euglena gracilis [Isegawa 1984]
- 6.5-7.5 (reduction of oxaloacetate, oxidized truncated enzyme); Pisum sativum [Fickenscher 1988]
- 6.5-8 (recombinant enzyme); Sorghum bicolor [Jacquot 1991]
- 7-8.5 (activated enzyme); Zea mays [Jacquot 1981]
- 7.5-8.3; Zea mays [Hatch 1969]
- 8 (assay at); Oryza sativa [Zhang 2007]
- 8 (guanidine-activated oxidized enzyme and reduced enzyme); Pisum sativum [Scheibe 1985]
- 8-8.5; Sorghum sp. [Lemaire 1996]
- 8-8.5 (active enzyme); Pisum sativum [Fickenscher 1988]
- 8.5; Zea mays [Edwards 1985]
- 8.5 (NADPH-dependent reduction of oxaloacetate); Zea mays [Kagawa 1988]

pH range:
- 5.5-8 (pH 5.5: about 90% of maximal activity, pH 8.0: about 40% of maximal activity); Cicer arietinum [Gupta 1990]

Temperature optimum:
- 30 °C (assay at); Oryza sativa [Zhang 2007]
- 40 °C; Euglena gracilis [Isegawa 1984]
- 95 °C (above); Aeropyrum pernix [Kawakami 2009]

Temperature range:
- 25-55 °C (activity increases up to 3fold by increasing the temperature from 25°C to 55°C); Spinacia oleracea [Scheibe 1993]
- 50-95 °C; Aeropyrum pernix [Kawakami 2009]

pH stability:
- 5-10.5 (purified recombinant enzyme, 30 min, 50°C, stable); Aeropyrum pernix [Kawakami 2009]

Thermal stability:
- 100 °C (purified recombinant enzyme, 10 min, stable. The hyperthermostability of the Aeropyrum pernix MDH is likely attributable to its smaller cavity volume and larger numbers of ion pairs and ion-pair networks, but the molecular strategy for thermostability may be specific for each enzyme); Aeropyrum pernix [Kawakami 2009]
- 37 °C (pH 8.0, 10 min, reduced enzyme without NADPH, about 50% loss of activity); Spinacia oleracea [Scheibe 1993]
- 50 °C (pH 8.0, 10 min, reduced enzyme in presence of NADPH, about 70% loss of activity); Spinacia oleracea [Scheibe 1993]
- 50 °C (purified recombinant enzyme, 30 min, pH 5.0-10.5, stable); Aeropyrum pernix [Kawakami 2009]
- 55 °C (pH 8.0, 10 min, oxidized enzyme without NADPH, about 75% loss of activity); Spinacia oleracea [Scheibe 1993]
- 60 °C (pH 8.0, 10 min, oxidized enzyme in presence of NADPH, about 50% loss of activity); Spinacia oleracea [Scheibe 1993]
- 90 °C (purified recombinant enzyme, 10 min, stable. The hyperthermostability of the Aeropyrum pernix MDH is likely attributable to its smaller cavity volume and larger numbers of ion pairs and ion-pair networks, but the molecular strategy for thermostability may be specific for each enzyme); Aeropyrum pernix [Kawakami 2009]

Stability:
- a small carboxy-terminal peptide of the native enzyme is accessible to proteolytic degradation followed by activation of the inactive oxidized enzyme. This peptide is involved in the regulation of activity, tetramer formation and thioredoxin binding; Pisum sativum [Fickenscher 1988]
- denaturation by 2 M guanidine-HCl; Pisum sativum [Fickenscher 1988]
- no effect of guanidine/HCl up to 0.25 M on the quarternary structure of the enzyme in its oxidized and reduced form. In the oxidized state the enzyme undergoes guanidine-dependent dissociation to the monomer with a midpoint of transition at 0.5 M. The kinetic of unfolding is significantly faster for the reduced than for the oxidized enzyme; Pisum sativum [Scheibe 1990]

Storage:
- -15°C, 37.5 mM Na-acetate, pH 5.5, 0.37 mM EDTA, 25% glycerol, no significant loss of activity after 3 months; Zea mays [Jacquot 1981]

Oxidation stability:
- the enzyme undergoes reversible oxidation/reduction during its photoregulation; Zea mays [Jacquot 1981]

Crystal structure:
- crystal structure determination and analysis; Thermus thermophilus [Takahashi-Iniguez 2016]
- purified refolded reconbinant enzyme, sitting drop vapor diffusion method, 0.002 ml of protein solution containing 8.9 mg/ml protein in 50 mM Tris-HCl, pH7.5, containing 0.2 M NaCl, are mixed with an equal volume of the reservoir solution, comprised of 0.1 M CHES, pH 9.5, and 40% PEG 600, and equilibrated against 0.15 ml of reservoir solution at 20°C, 2 weeks, X-ray diffraction structure determination and analysis at 2.9 A resolution and room temperature; Aeropyrum pernix [Kawakami 2009]
- structure of the oxidized, inactive enzyme form containing the coenzyme NADP+ at a resolution of 2.8 A; Flaveria bidentis [MacPherson 1998]

Cloning:
- expressed in Arabidopsis thaliana; Zea mays [Kandoi 2018]
- expressed in Escherichia coli; Arabidopsis thaliana [Yokochi 2021]
- expression in Escherichia coli, expression vectors pJ2PCC1 and pJ2PCC2; Sorghum bicolor [Jacquot 1991]
- expression of MDH in Escherichia coli strain BL21(DE3) in inclusion bodies; Aeropyrum pernix [Kawakami 2009]
- gene mdh; Bacillus subtilis, Methanothermobacter thermautotrophicus, Pseudomonas putida, Methanocaldococcus jannaschii, Aeropyrum pernix [Takahashi-Iniguez 2016]
- high-level expression in Escherichia coli, wild-type enzyme and mutant enzymes C64S, C69S, C64S/C69S and DELTAN, a truncation mutant corresponding to the deletion of the 5' end of the mdh cDNA open reading frame until the 73rd codon; Sorghum sp. [Issakidis 1992]
- structure and characterization of the gene, the gene contains 13 introns and 14 exons which encode a 429 amino acid precursor. The gene transcript contains an untranslated leader sequence of 44 nucleotides; Sorghum bicolor [Luchetta 1990]

Purification:
- 4 isoenzymes; Spinacia oleracea [Ferte 1984]
- Ni-NTA column chromatography and Superdex 200 gel filtration; Arabidopsis thaliana [Yokochi 2021]
- one protein band from the Quebec population, three isozymes from Mississippi population; Echinochloa crus-galli [Vairinhos 1990]
- partial, enzyme exists in at least two molecular forms; Spinacia oleracea [Johnson 1971]
- recombinant MDH from Escherichia coli inclusion bodies by solubilization, refolding, dialysis, and gel filtration; Aeropyrum pernix [Kawakami 2009]

Renaturation:
- renaturation of the guanidine-HCl denatured enzyme is more rapid with the reduced enzyme and occurs with higher yields, 100%, than with the oxidized enzyme, 60-80%; Pisum sativum [Scheibe 1990]
- solubilization and refolding of recombinant MDH from Escherichia coli inclusion bodies, the enzyme is dissolved in 6 M guanidine-HCl and gradually refolded to the active enzyme through dilution of the denaturant, conditions: refolding buffer 1.5 L of 0.1 M Tris-HCl, pH 7.5, containing 2 mM EDTA and 0.4 M L-arginine, incubation for 36 h at 4°C; Aeropyrum pernix [Kawakami 2009]

References:
[Isegawa 1984] Isegawa, Y.; Nakano, Y.; Kitaoka, S. Submitochondrial location and some properties of NAD+- and NADP+-linked malate dehydrogenase in Euglena (1984), Agric. Biol. Chem., 48, 549-552.
[Johnson 1971] Johnson, H.S. NADP-malate dehydrogenase: photoactivation in leaves of plants with Calvin cycle photosynthesis (1971), Biochem. Biophys. Res. Commun., 43, 703-709.
[Luchetta 1990] Luchetta, P.; Cretin, C.; Gadal, P. Structure and characterization of the Sorghum vulgare gene encoding NADP-malate dehydrogenase (1990), Gene, 89, 171-177.
[Agostino 1992] Agostino, A.; Jeffrey, P.; Hatch, M.D. Amino acid sequence and molecular weight of native NADP malate dehydrogenase from the C4 plant Zea mays (1992), Plant Physiol., 98, 1506-1510.
[Vairinhos 1990] Vairinhos, F.; Simon, J.P. Purification and molecular forms of NADP+-malate dehydrogenase from two populations of the C4 weed Echinochloa crus-galli (L.) Beauv. (Poaceae) (1990), Plant Sci., 71, 173-177.
[Scheibe 1990] Scheibe, R.; Rudolph, R.; Reng, W.; Jaenicke, R. Structural and catalytic properties of oxidized and reduced chloroplast NADP-malate dehydrogenase upon denaturation and renaturation (1990), Eur. J. Biochem., 189, 581-587.
[Cheng 1988] Cheng, S.H.; Moore, B.D.; Edwards, G.E.; Ku, M.S.B. Photosynthesis in Flaveria brownii, a C4-like species. Leaf anatomy, characterization of CO2, exchange, compartmentation of photosynthetic enzymes, and metabolism of 14CO2 (1988), Plant Physiol., 87, 867-873.
[Fickenscher 1988] Fickenscher, K.; Scheibe, R. Limited proteolysis of inactive tetrameric chloroplast NADP-malate dehydrogenase produces active dimers (1988), Arch. Biochem. Biophys., 260, 771-779.
[Kagawa 1988] Kagawa, T.; Bruno, P.L. NADP-malate dehydrogenase from leaves of Zea mays: purification and physical, chemical, and kinetic properties (1988), Arch. Biochem. Biophys., 260, 674-695.
[Jawali 1987] Jawali, N.; Bhagwat, A.S. Presence of essential histidine residues in NADP-malic enzyme from maize (1987), Phytochemistry, 26, 1859-1862.
[Scheibe 1986a] Scheibe, R.; Wagenpfeil, D.; Fischer, J. NADP-malate dehydrogenase activity during photosynthesis in illuminated spinach chloroplasts (1986), J. Plant Physiol., 124, 103-110.
[Jacquot 1986] Jacquot, J.P.; Decottignies, P. Further evidence for a role of sulfhydryl in the thioredoxin dependent activation of corn NADP-malate dehydrogenase (1986), FEBS Lett., 209, 87-91.
[Edwards 1985] Edwards, G.E.; Nakamoto, H.; Burnell, J.N.; Hatch, M.D. Pyruvate, Pi dikinase and NADP-malate dehydrogenase in C4 photosynthesis: properties and mechanism of light/dark regulation (1985), Annu. Rev. Plant Physiol., 36, 255-286.
[Scheibe 1986b] Scheibe, R.; Fickenscher, K.; Ashton, A.R. Studies on the mechanism of the reductive activation of NADP-malate dehydrogenase by thioredoxin m and low-molecular-weight thiols (1986), Biochim. Biophys. Acta, 870, 191-197.
[Ferte 1986] Ferte, N.; Jaquot, J.P.; Meunier, J.C. Structural, immunological and kinetic comparisons of NADP-dependent malate dehydrogenases from spinach (C3) and corn (C4) chloroplasts (1986), Eur. J. Biochem., 154, 587-595.
[Gotow 1985] Gotow, K.; Tanaka, K.; Kondo, N.; Kobayashi, K.; Syono, K. Light activation of NADP-malate dehydrogenase in guard cell protoplasts from Vicia faba L. (1985), Plant Physiol., 79, 829-832.
[Ferte 1984] Ferte, N.; Meunier, J.C. Purification of several NADP-dependent malate dehydrogenase isoenzymes from spinach leaves. Kinetic properties (1984), Plant Sci. Lett., 37, 115-121.
[Wolosiuk 1977] Wolosiuk, R.A.; Buchanan, B.B.; Crawford, N.A. Regulation of NADP-malate dehydrogenase by light-actuated ferredoxin/thioredoxin system of chloroplasts (1977), FEBS Lett., 81, 253-258.
[Scheibe 1985] Scheibe, R.; Fickenscher, K. The dark (oxidized) form of the light-activatable NADP-malate dehydrogenase from pea chloroplasts is catalytically active in the presence of guanidine-HCl (1985), FEBS Lett., 180, 317-320.
[Perrot-Rechenmann 1983] Perrot-Rechenmann, C.; Jacquot, J.P.; Gadal, P.; Weeden, N.F.; Cseke, C.; Buchanan, B.B. Localization of NADP-malate dehydrogenase of corn leaves by immunological methods (1983), Plant Sci. Lett., 30, 219-226.
[Fickenscher 1983] Fickenscher, K.; Scheibe, R. Purification and properties of NADP-dependent malate dehydrogenase from pea leaves (1983), Biochim. Biophys. Acta, 749, 249-254.
[Ferte 1982] Ferte, N.; Meunier, J.C.; Ricard, J.; Buc, J.; Sauve, P. Molecular properties and thioredoxin-mediated activation of spinach chloroplastic NADP-malate dehydrogenase (1982), FEBS Lett., 146, 133-138.
[Jacquot 1981] Jacquot, J.P.P.; Buchanan, B.B.; Martin, F.; Vidal, J. Enzyme regulation in C4 photosynthesis. Purification and properties of thioredoxin-linked NADP-malate dehydrogenase from corn leaves (1981), Plant Physiol., 68, 300-304.
[Cretin 1990] Cretin, C.; Luchetta, P.; Joly, C.; Decottignies, P.; Lepiniec, L.; Gadal, P.; Sallantin, M.; Huet, J.C.; Pernollet, J.C. Primary structure of sorghum malate dehydrogenase (NADP) deduced from cDNA sequence. Homology with malate dehydrogenase (NAD) (1990), Eur. J. Biochem., 192, 299-303.
[MacPherson 1998] MacPherson, K.H.; Ashton, A.R.; Carr, P.D.; Trevanion, S.J.; Verger, D.; Ollis, D.L. Crystallization and preliminary crystallographic studies of chloroplast NADP-dependent malate dehydrogenase from Flaveria bidentis (1998), Acta Crystallogr. Sect. D, 54, 654-656.
[Hatch 1969] Hatch, M.D.; Slack, C.R. NADPH-specific malate dehydrogenase and glycerate kinase in leaves and evidence for their location in chloroplasts (1969), Biochem. Biophys. Res. Commun., 34, 589-593.
[Scheibe 1993] Scheibe, R.; Geissler, A.; Rother, T. Analysis of biophysical differences between oxidized and reduced chloroplast NADP-malate dehydrogenase (1993), Arch. Biochem. Biophys., 300, 635-640.
[Kampfenkel 1992] Kampfenkel, K. Limited proteolysis of NADP-malate dehydrogenase from pea chloroplast by aminopeptidase K yields monomers. Evidence of proteolytic degradation of NADP-malate dehydrogenase during purification from pea (1992), Biochim. Biophys. Acta, 1156, 71-77.
[Riessland 1997] Riessland, R.; Jaenicke, R. Determination of the regulatory disulfide bonds of NADP-dependent malate dehydrogenase from Pisum sativum by site-directed mutagenesis (1997), Biol. Chem., 378, 983-988.
[Gupta 1990] Gupta, V.K.; Singh, R. Properties of NADP+-malate dehydrogenase from immature pod wall of Cicer arietinum (1990), Plant Physiol. Biochem., 28, 671-678.
[Issakidis 1992] Issakidis, E.; Miginiac-Maslow, M.; Decottignies, P.; Jacquot, J.P.; Cretin, C.; Gadal, P. Site-directed mutagenesis reveals the involvement of an additional thioredoxin-dependent regulatory site in the activation of recombinant sorghum leaf NADP-malate dehydrogenase (1992), J. Biol. Chem., 267, 21577-21583.
[Ruelland 1998] Ruelland, E.; Johansson, K.; Decottignies, P.; Djukic, N.; Miginiac-Maslow, M. The autoinhibition of sorghum NADP malate dehydrogenase is mediated by a C-terminal negative charge (1998), J. Biol. Chem., 273, 33482-33488.
[Schepens 2000] Schepens, I.; Decottignies, P.; Ruelland, E.; Johansson, K.; Miginiac-Maslow, M. The dimer contact area of sorghum NADP-malate dehydrogenase: role of aspartate 101 in dimer stability and catalytic activity (2000), FEBS Lett., 471, 240-244.
[Hirasawa 2000] Hirasawa, M.; Ruelland, E.; Schepens, I.; Issakidis-Bourguet, E.; Miginiac-Maslow, M.; Knaff, D.B. Oxidation-reduction properties of the regulatory disulfides of sorghum chloroplast nicotinamide adenine dinucleotide phosphate-malate dehydrogenase (2000), Biochemistry, 39, 3344-3350.
[Jacquot 1991] Jacquot, J.P.; Keryer, E.; Issakidis, E.; Decottignies, P.; Miginiac-Maslow, M.; Schmitter, J.M.; Cretin, C. Properties of recombinant NADP-malate dehydrogenases from Sorghum vulgare leaves expressed in Escherichia coli cells (1991), Eur. J. Biochem., 199, 47-51.
[Braun 1996] Braun, H.; Lichter, A.; Haberlein, I. Kinetic evidence for protein complexes between thioredoxin and NADP-malate dehydrogenase and presence of a thioredoxin binding site at the N-terminus of the enzyme (1996), Eur. J. Biochem., 240, 781-788.
[Lemaire 1996] Lemaire, M.; Miginiac-Maslow, M.; Decottignies, P. The catalytic site of chloroplastic NADP-dependent malate dehydrogenase contains a His/Asp pair (1996), Eur. J. Biochem., 236, 947-952.
[Gomez 2002] Gomez, I.; Merchan, F.; Fernandez, E.; Quesada, A. NADP-malate dehydrogenase from Chlamydomonas: prediction of new structural determinants for redox regulation by homology modelling (2002), Plant Mol. Biol., 48, 211-221.
[Zhang 2007] Zhang, C.; Chen, L.; Shi, D.; Chen, G.; Lu, C.; Wang, P.; Wang, J.; Chu, H.; Zhou, Q.; Zuo, M.; Sun, L. Characteristics of ribulose-1,5-bisphosphate carboxylase and C4 pathway key enzymes in flag leaves of a super-high-yield hybrid rice and its parents during the reproductive stage (2007), S. Afr. J. Bot., 73, 22-28.
[Hameister 2007] Hameister, S.; Becker, B.; Holtgrefe, S.; Strodtkoetter, I.; Linke, V.; Backhausen, J.E.; Scheibe, R. Transcriptional regulation of NADP-dependent malate dehydrogenase: comparative genetics and identification of DNA-binding proteins (2007), J. Mol. Evol., 65, 437-455.
[Anderson 2008] Anderson, L.E.; Fadowole, D.; Reyes, B.A.; Carol, A.A. Distribution of thioredoxins f and m with respect to seven light-activated enzymes and three redox-insensitive proteins in pea leaf chloroplasts (2008), Plant Sci., 174, 432-445.
[Kawakami 2009] Kawakami, R.; Sakuraba, H.; Goda, S.; Tsuge, H.; Ohshima, T. Refolding, characterization and crystal structure of (S)-malate dehydrogenase from the hyperthermophilic archaeon Aeropyrum pernix (2009), Biochim. Biophys. Acta, 1794, 1496-1504.
[Heyno 2014] Heyno, E.; Innocenti, G.; Lemaire, S.D.; Issakidis-Bourguet, E.; Krieger-Liszkay, A. Putative role of the malate valve enzyme NADP-malate dehydrogenase in H2O2 signalling in Arabidopsis (2014), Philos. Trans. R. Soc. Lond. B Biol. Sci., 369, 20130228.
[Takahashi-Iniguez 2016] Takahashi-Iniguez, T.; Aburto-Rodriguez, N.; Vilchis-Gonzalez, A.; Flores, M. Function, kinetic properties, crystallization, and regulation of microbial malate dehydrogenase (2016), J. Zhejiang Univ. Sci. B, 17, 247-261.
[Yokochi 2021] Yokochi, Y.; Yoshida, K.; Hahn, F.; Miyagi, A.; Wakabayashi, K.I.; Kawai-Yamada, M.; Weber, A.P.M.; Hisabori, T. Redox regulation of NADP-malate dehydrogenase is vital for land plants under fluctuating light environment (2021), Proc. Natl. Acad. Sci. USA, 118, e2016903118 .
[Kandoi 2018] Kandoi, D.; Mohanty, S.; Tripathy, B.C. Overexpression of plastidic maize NADP-malate dehydrogenase (ZmNADP-MDH) in Arabidopsis thaliana confers tolerance to salt stress (2018), Protoplasma, 255, 547-563 .